Relations of Homo sapiens ARAF in HumanCyc, through Pathway Commons
Pathway Commons derived these pairs by rule from the database's reactions. Any PMIDs belong to those reactions, and may not test the pair.

ARAF catalyses a step that follows the step catalysed by OGA [PMID 11788610].